# YwzG regulon

Organism: Streptococcus dysgalactiae subsp. equisimilis GGS_124
Source: RegPrecise 3
Regulator type: Transcription factor
Regulation mode: repressor
Size: 3 genes in 1 operons
Method: comparative genomics reconstruction; positions are relative to the first gene's start codon

Regulated operons:
- ywzG-lp_3217-lp_3218. Sites: TATATAAATTTTTTATATA at -107 (score 6.8); TATATAAAAATTTTATACA at -34 (score 6.8). Genes: ywzG (SDEG_2112): Predicted transcriptional regulator, PadR family; lp_3217 (SDEG_2113): Predicted integral membrane protein; lp_3218 (SDEG_2114): Conserved hypothetical protein.

Biological process: Transport
Regulator family: PadR
Regulator locus tag: SDEG_2112
Regulog: YwzG - Streptococcaceae
